# Akt2-Pik3cd-Pik3r2 complex
Organism: Mus musculus
Source: CORUM 5.0

Subunits:
1. Akt2
2. Pik3cd
3. Pik3r2